S-(3-hydroxypropyl)cysteine N-acetate
Mus musculus, Comparative Toxicogenomics Database, MeSH C001423

Effects on cell and tissue processes:
- [[Air Pollutants results in increased abundance of Particulate Matter] which results in increased detection of oxidative stress] which results in increased abundance of S-(3-hydroxypropyl)cysteine N-acetate, in Aorta, Thoracic (PMID 34327871)
- RALBP1 gene mutant form promotes the reaction [S-(3-hydroxypropyl)cysteine N-acetate results in increased relaxation of vascular associated smooth muscle], in Mesenteric Artery, Superior (PMID 34271065)
- S-(3-hydroxypropyl)cysteine N-acetate results in increased relaxation of vascular associated smooth muscle, in Mesenteric Artery, Superior (PMID 34271065)
